One subsystem of OptFlux repository model iOD907, a genome-scale metabolic model of Kluyveromyces lactis NRRL Y-1140: 1 reaction and 1 gene.

1. R00200 C3 (ADP+Phosphoenolpyruvate=>ATP+Pyruvate), EC 2.7.1.40
   C00074 Phosphoenolpyruvate + C00008 ADP → C00022 Pyruvate + C00002 ATP  (cytoplasmic)
   Genes: PYK1_KLLA0F23397g

Subsystem: Carbon fixation in photosynthetic organisms and Glycolysis / Gluconeogenesis and Purine metabolism and Pyruvate metabolism